Organism: Homo sapiens

Regulation collected from pathway and interaction resources:
1. MTOR (Serine/threonine-protein kinase mTOR) activates (majority of sources) or inhibits [this gene product] [HPRD, InnateDB, PhosphoSite, SIGNOR, SPIKE, dbPTM, iPTMnet, phosphoELM; PMID 20537536, 16602700, 17081983, 18669648]
2. AR (Androgen receptor) regulates transcription of [this gene product] [HTRIdb; PMID 20610535]
3. SMAD2 (SMAD family member 2) induces transcription of [this gene product] [NTNU.Curated; PMID 11740493]
4. SMAD3 (SMAD family member 3) induces transcription of [this gene product] [ExTRI, NTNU.Curated; PMID 11740493]
5. SMAD4 (SMAD family member 4) induces transcription of [this gene product] [ExTRI, NTNU.Curated; PMID 11740493]
6. Phosphorylation at Ser3 by MTOR [SIGNOR; PMID 20537536]
7. Phosphorylation at Ser51 by MTOR [HPRD, PhosphoSite, SIGNOR, dbPTM, phosphoELM; PMID 20537536, 16602700, 17081983, 18669648]
8. Binding partners, no direction known: NEUROD1 [KEGG]; NKX2-2 [KEGG]; PAX6 [KEGG]; SETDB1 [HPRD, SPIKE; PMID 16169070]; TNFRSF1A [CancerCellMap, SPIKE; PMID 10187798, 16189514]

Intercellular roles and location: intracellular

Target: DAP
Identifier: P51397
Protein name: Death-associated protein 1